15,17(3)-seco-F430-17(3)-acid (cpd37618) in ModelSEED biochemistry

formula C42H47N6NiO14, charge -5; SMILES C[C@@]12CC(=O)N[C@@]13C[C@H]1[C@@H](CCC(=O)[O-])[C@](C)(CC(N)=O)C4=[N+]1[Ni-2]15[N]6C(=CC(=[N+]31)[C@H]2CCC(=O)[O-])[C@@H](CC(=O)[O-])[C@@H](CCC(=O)[O-])C6=CC1=[N+]5[C@H](C4)[C@@H](CC(=O)[O-])[C@@H]1CCC(=O)[O-]; InChIKey SHHAZHWHEJAMLZ-MYQROCLPSA-I

ChEBI 136888

Formed in:
- H2O + ATP + 6 H+ + dihydrocorphinate + 3 Donor-H2 <=> ADP + Phosphate + 3 Sulfur-Acceptors + 15,17(3)-seco-F430-17(3)-acid (rxn53378)
Consumed in:
- ATP + 15,17(3)-seco-F430-17(3)-acid <=> ADP + Phosphate + Factor F430 (rxn53379)